9-hydroxy-10,12-octadecadienoic acid
Sus scrofa, Comparative Toxicogenomics Database, MeSH C024347

Effects on cell and tissue processes:
- [deoxynivalenol affects regulation of metabolic process] which results in decreased abundance of 9-hydroxy-10,12-octadecadienoic acid, in Serum (PMID 35307453)
